Organism: Macaca fascicularis (Crab-eating macaque) (Cynomolgus monkey)

Sub-pathway: L-seryl-tRNA(Sec) from L-serine and tRNA(Sec)
Step 1 of 1: Serine--tRNA ligase, cytoplasmic, gene SARS1, UniProt Q4R4U9, EC 6.1.1.11
  tRNA(Ser) + L-serine + ATP = L-seryl-tRNA(Ser) + AMP + diphosphate + H(+) [RHEA:12292]
  tRNA(Sec) + L-serine + ATP = L-seryl-tRNA(Sec) + AMP + diphosphate + H(+) [RHEA:42580]
  Location: Cytoplasm. Nucleus
  Function: Catalyzes the attachment of serine to tRNA(Ser) in a two-step reaction: serine is first activated by ATP to form Ser-AMP and then transferred to the acceptor end of tRNA(Ser). Is probably also able to aminoacylate tRNA(Sec) with serine, to form the misacylated tRNA L-seryl-tRNA(Sec), which will be further converted into selenocysteinyl-tRNA(Sec). In the nucleus, binds to the VEGFA core promoter and prevents MYC binding and transcriptional activation by MYC. Recruits SIRT2 to the VEGFA promoter, promoting deacetylation of histone H4 at 'Lys-16' (H4K16). Thereby, inhibits the production of VEGFA and sprouting angiogenesis mediated by VEGFA.

Pathway: selenocysteinyl-tRNA(Sec) biosynthesis (aminoacyl-trna biosynthesis) in Macaca fascicularis (Crab-eating macaque) (Cynomolgus monkey).
